dehydrophos biosynthetic gene cluster from Streptomyces luridus (MIBiG BGC0000897)

Organism: Streptomyces luridus (NCBI taxon 67320)
Biosynthetic class: other
Locus: GU199252.1
Annotation: completeness unknown, quality questionable.

Compounds
- dehydrophos: C11H22N3O5P, 307.1297 Da; SMILES CC(CC(NC(CN)=O)C(NC(P(O)(OC)=O)=C)=O)C; bioactivity: antibacterial

Genes, in cluster order
- ACZ13451.1: putative transglycosylase
- dhpA (ACZ13452.1): 2-ketoglutarate dependent dioxygenase. predicted role: biosynthetic, additional; domain order TauD
- dhpB (ACZ13453.1): 1,2-dihydroxyethylphosphonate kinase
- dhpC (ACZ13454.1): 1-hydroxy-2-phosphorylethylphosphonate dehydrogenase
- dhpD (ACZ13455.1): predicted aspartate transaminase. predicted role: biosynthetic; domain order Aminotran_1_2
- dhpE (ACZ13456.1): phosphoenolpyruvate phosphomutase. predicted role: biosynthetic; domains phosphonates, phosphonates-like, PEP_mutase
- dhpF (ACZ13457.1): phosphonopyruvate decarboxylase. predicted role: biosynthetic; domains TPP_enzyme_N, TPP_enzyme_C
- dhpG (ACZ13458.1): alcohol dehydrogenase. predicted role: biosynthetic; domains Fe-ADH
- dhpH (ACZ13459.1): aminotransferase/oxidoreductase. predicted role: biosynthetic; domain order Aminotran_5
- dhpI (ACZ13460.1): SAM-dependent methyltransferase. predicted role: biosynthetic, additional
- dhpJ (ACZ13461.1): predicted peptide aspartate dioxygenase
- dhpK (ACZ13462.1): hypothetical protein
- dhpL (ACZ13463.1): putative integral membrane transporter protein. predicted role: transport
- dhpM (ACZ13464.1): putative sodium/solute symporter
- dhpN (ACZ13465.1): putative sodium/solute symporter
- dhpO (ACZ13466.1): putative sigma-24. predicted role: regulatory
- dhpP (ACZ13467.1): putative lacI family regulator. predicted role: regulatory

References: PMID 20416511